CaM (Calmodulin)
Signalling relations curated in SPIKE. Organism: Homo sapiens.

- Family with members: CALML6, CALML3, CALML4, CALML5, CALM/PK
- Member of: Phosphrylase kinase (complex)
- Upstream: Ca_2+ activates (+) CaM by physical interaction, acting on CALM3 [Hoeflich 2002, PMID 11955428]